CDK7 (cyclin-dependent kinase 7)
Signalling relations curated in SPIKE. Organism: Homo sapiens.

- Member of: CDKs (family); CAK (complex)
- Upstream: CAK activates (+) CDK7 by phosphorylation [Le May 2010, PMID 20725631] [Drane 2004, PMID 15494306]
- Upstream: CCNH activates (+) CDK7 by phosphorylation [Nouspikel 2009, PMID 19153657]
- Downstream: CDK7 activates (+) ETS1 by phosphorylation [Le May 2010, PMID 20725631] [Drane 2004, PMID 15494306]
- Downstream: CDK7 activates (+) CDK1. Extracted automatically from Kegg XML filespath:hsa04110
- Downstream: CDK7 activates (+) RNA polymerase II by phosphorylation, acting on POLR2A [Johnson 2010, PMID 20932174]
- Interacts with: THRA (IP) [PMID 16189514]; ERCC2 (Y2H) [PMID 11445587]; AR [PMID 10734072]; RARA (IP) [PMID 16713569]